Receptor: AQP2
Organism: Homo sapiens
Protein name: Aquaporin-2

Ligands in cell-cell communication lists:
1. AVP (Vasopressin-neurophysin 2-copeptin): listed by NicheNet v2